monacolin J acid (cpd32953) in ModelSEED biochemistry

formula C19H29O5, charge -1, mass 337.435; SMILES C[C@H]1C=C2C=C[C@H](C)[C@H](CC[C@@H](O)C[C@@H](O)CC(=O)[O-])[C@H]2[C@@H](O)C1; InChIKey FJQFRDAWQRBFCG-IRUSZSJRSA-M

Synonyms: (3R,5R)-3,5-dihydroxy-7-[(1S,2S,6R,8S,8aR)-8-hydroxy-2,6-dimethyl-1,2,6,7,8,8a-hexahydronaphthalen-1-yl]heptanoate; monacolin J acid(1-); monacolin J carboxylate

MetaCyc CPD-16908; ChEBI 79035

Formed in:
- O2 + Reduced flavin + monacolin L acid <=> H2O + H+ + Flavin + monacolin J acid (rxn48310, EC 1.14.14.125)
- O2 + monacolin L acid + reduced [NADPH--hemoprotein reductase] <=> H2O + H+ + monacolin J acid + oxidized [NADPH--hemoprotein reductase] (rxn49894)
Consumed in:
- DMB-S-MMP + monacolin J acid <=> active simvastatin + methyl-mercaptopropanoate (rxn44125)
- monacolin J acid + 2-methylbutanoyl-LovF <=> ACP + lovastatin acid (rxn44334, EC 2.3.1.238)
- monacolin J acid + (S)-2-methylbutanoyl-[2-methylbutanoate polyketide synthase] <=> lovastatin acid + holo-[2-methylbutanoate polyketide synthase] (rxn51646)